1-carboxybiuret hydrolase
Rhea reaction RHEA:58900

Enzyme classification: EC 3.5.1.131, 1-carboxybiuret hydrolase
Equation: 1-carboxybiuret + H2O = urea-1,3-dicarboxylate + NH4(+)
Left side:
- 1-carboxybiuret [1-carboxybiuret(1−)]: CHEBI:142864; formula C3H4N3O4, charge -1; SMILES NC(=O)NC(=O)NC(=O)[O-]
- H2O [water]: CHEBI:15377; formula H2O, charge 0; SMILES O
Right side:
- urea-1,3-dicarboxylate [1,3-dicarboxyurea(2−)]: CHEBI:142865; formula C3H2N2O5, charge -2; SMILES O=C([O-])NC(=O)NC(=O)[O-]
- NH4(+) [ammonium]: CHEBI:28938; formula H4N, charge 1; SMILES [NH4+]
Reaction SMILES (left to right): NC(=O)NC(=O)NC(=O)[O-].[H]O[H]>>O=C([O-])NC(=O)NC(=O)[O-].[H][N+]([H])([H])[H]
Status: approved, chemically balanced.
Cross-references: MetaCyc RXN-20063

Enzymes curated in Swiss-Prot (1 proteins, 1 organisms):
- Pseudomonas sp. (strain ADP): atzE, 1-carboxybiuret hydrolase subunit AtzE (Q936X3; experimental; PMID:29523689)

Literature: PMID:29523689
